N4bp2l2 (MGI:MGI:2687207)
GO-CAM causal activity model. Organism: Mus musculus.

Annotated activities:
- N4bp2l2 acts causally upstream of or within blastocyst development [PMID 18360097]
- N4bp2l2 acts causally upstream of or within in utero embryonic development [PMID 18360097]
- N4bp2l2 has protein binding; input Snrpb2 [PMID 18360097]
Other statements:
- N4bp2l2 (located in nucleus) [PMID 18360097]